Organism: Homo sapiens

Regulation collected from pathway and interaction resources:
- AR (Androgen receptor) regulates transcription of [this gene product] [HTRIdb; PMID 20610535]
- Binding partners, no direction known: CEP43 [HINT, Wang; PMID 26496610, 35271311]

Intercellular roles and location: intracellular

Target: CEP78
Identifier: Q5JTW2
Protein name: Centrosomal protein of 78 kDa